Curated chemical-gene interactions, Comparative Toxicogenomics Database
Organism: Homo sapiens

The compound results in decreased expression of protein:
- BAX, CASP3, TP53 (PMID 35569514)

The compound results in increased expression of mRNA:
- BAX, TP53 (PMID 35569514)
- BCL2 (PMID 37329199)

The compound results in decreased expression of mRNA:
- BCL2 (PMID 35569514)

The compound affects the expression of mRNA:
- TXNRD1 (PMID 35569514)

The compound results in decreased activity of protein:
- TXNRD1 (PMID 37329199)

Interactions in context:
- the compound results in decreased expression of and results in decreased activity of TXNRD1 protein (PMID 35569514)

Effects on cell and tissue processes:
- the compound results in increased apoptotic body, in MCF-7 Cells (PMID 35569514)
- the compound results in increased apoptotic body, in Breast, Cell Line, Tumor (PMID 35569514)
- the compound results in increased apoptotic process, in MCF-7 Cells (PMID 35569514)
- the compound results in increased apoptotic process, in Breast, Cell Line, Tumor (PMID 35569514)
- the compound results in increased apoptotic process, in A549 Cells (PMID 37329199)
- the compound results in decreased cell migration, in MCF-7 Cells (PMID 35569514)
- the compound results in decreased cell migration, in Breast, Cell Line, Tumor (PMID 35569514)
- the compound results in decreased cellular metabolic process, in MCF-7 Cells (PMID 35569514)
- the compound results in decreased cellular metabolic process, in Breast, Cell Line, Tumor (PMID 35569514)
- the compound results in decreased cellular metabolic process, in A549 Cells (PMID 37329199)
- the compound results in increased necrotic cell death, in MCF-7 Cells (PMID 35569514)
- the compound results in increased necrotic cell death, in Breast, Cell Line, Tumor (PMID 35569514)
- the compound results in decreased wound healing, spreading of cells, in A549 Cells (PMID 37329199)

Compound: diffractaic acid (MeSH C093528)
